# Longevity regulating pathway
KEGG reference pathway map04211
Class: Organismal Systems > Aging

Regulation of longevity depends on genetic and environmental factors. Caloric restriction (CR), that is limiting food intake, is recognized in mammals as the best characterized and most reproducible strategy for extending lifespan. Four pathways have been implicated in mediating the CR effect. These are the insulin like growth factor (IGF-1)/insulin signaling pathway, the sirtuin pathway, the adenosine monophosphate (AMP) activated protein kinase (AMPK) pathway and the target of rapamycin (TOR) pathway. The collective response of these pathways to CR is believed to promote cellular fitness and ultimately longevity via activation of autophagy, stress defense mechanisms, and survival pathways while attenuating proinflammatory mediators and cellular growth. Furthermore, there is evidence supporting that life span extension can be achieved with pharmacologic agents that mimic the effects of caloric restriction, such as rapamycin, via mTOR signaling blockade, resveratrol, by activating SIRT1 activity, and metformin, which seems to be a robust stimulator of AMPK activity. As an aging suppressor, Klotho is an important molecule in aging processes and its overexpression results in longevity.

Interactions and regulation:
Key: -> activation, -| inhibition, => induced expression, =| repressed expression, --- binding, -+- dissociation, ..> indirect effect, -/- lost interaction, ... state change.
KL -| INSR; IRS1 group (IRS1, IRS2, IRS3, IRS4)
INSR -> IRS1 group
IRS1 group -> PIK3CA_B_D/PIK3R1_2_3
PIK3CA_B_D/PIK3R1_2_3 -> Phosphatidylinositol-3,4,5-trisphosphate
Phosphatidylinositol-3,4,5-trisphosphate -> AKT
AKT -> ADCY1 group (ADCY1, ADCY2, ADCY3, ADCY4, ADCY5, ADCY6, ADCY7, ADCY8, ADCY9)
AKT -> MTOR/RAPTOR/AKT1S1 (phosphorylation)
AKT -| the complex of TSC2 + TSC1
AKT -| FOXO1/FOXO3 (phosphorylation)
ADCY1 group -> 3',5'-Cyclic AMP
3',5'-Cyclic AMP -> PKA
PKA -| FOXO1/FOXO3 (phosphorylation)
PKA => EHMT
FOXO1/FOXO3 => SOD2; katE; ATG5
the complex of TSC2 + TSC1 -| RHEB
RHEB -> MTOR/RAPTOR/AKT1S1
MTOR/RAPTOR/AKT1S1 -> RPS6KB (phosphorylation)
MTOR/RAPTOR/AKT1S1 -| the complex of ULK1 + RB1CC1 + ATG13 + ATG101; EIF4EBP1 (phosphorylation)
EIF4EBP1 -| EIF4E
INS -> INSR
IGF1 -> IGF1R
IGF1R -> HRAS/KRAS/NRAS
HRAS/KRAS/NRAS -> PIK3CA_B_D/PIK3R1_2_3
KL -| IGF1R
Sirolimus -> MTOR/RAPTOR/AKT1S1
ADIPOQ -> ADIPOR
ADIPOR -> APPL1
APPL1 -> Calcium cation
Calcium cation -> CAMKK2
CAMKK2 -> PRKAA/PRKAB/PRKAG; CAMK4 (phosphorylation)
PRKAA/PRKAB/PRKAG -> the complex of TSC2 + TSC1 (phosphorylation)
PRKAA/PRKAB/PRKAG -> NAD+
PRKAA/PRKAB/PRKAG -| MTOR/RAPTOR/AKT1S1
PRKAA/PRKAB/PRKAG -> FOXO1/FOXO3
NAD+ -> SIRT1
SIRT1 -> PPARGC1A; FOXO1/FOXO3
SIRT1 -| BAX; TP53; NFKB1/RELA; NR1C3
CAMK4 => PPARGC1A (indirect effect)
Metformin -> PRKAA/PRKAB/PRKAG (indirect effect)
Metformin -| MTOR/RAPTOR/AKT1S1 (indirect effect)
AMP -> STK11 (indirect effect)
STK11 -> PRKAA/PRKAB/PRKAG (phosphorylation)
TP53 => SESN1_3/SESN2
SESN1_3/SESN2 -> PRKAA/PRKAB/PRKAG
Resveratrol -> SIRT1 (indirect effect)

Orthologs on the map:
phosphatidylinositol-4,5-bisphosphate 3-kinase catalytic subunit alpha/beta/delta (PIK3CA_B_D, K00922) [EC 2.7.1.153]: human PIK3CA, PIK3CB, PIK3CD, PIK3CG
apoptosis regulator BAX (BAX, K02159): human BAX
nuclear factor NF-kappa-B p105 subunit (NFKB1, K02580): human NFKB1
phosphoinositide-3-kinase regulatory subunit alpha/beta/delta (PIK3R1_2_3, K02649): human P3R3URF-PIK3R3, PIK3R5, PIK3R1, PIK3R2, PIK3R3
GTPase HRas (HRAS, K02833): human HRAS
translation initiation factor 4E (EIF4E, K03259): human EIF4E, EIF4E1B, EIF4E2; budding yeast CDC33
catalase (katE, CAT, K03781) [EC 1.11.1.6]: human CAT; budding yeast CTA1, CTT1; E. coli katE
protein kinase A (PKA, K04345) [EC 2.7.11.11]: human PRKACA, PRKACB, PRKACG, PRKX; budding yeast TPK1, TPK3, TPK2
cyclic AMP-dependent transcription factor ATF-4 (ATF4, CREB2, K04374): human ATF4
cyclic AMP-dependent transcription factor ATF-2 (ATF2, CREBP1, K04450): human ATF2
tumor protein p53 (TP53, P53, K04451): human TP53
RAC serine/threonine-protein kinase (AKT, K04456) [EC 2.7.11.1]: human AKT3, AKT1, AKT2
insulin (INS, K04526): human INS
insulin receptor (INSR, CD220, K04527) [EC 2.7.10.1]: human INSR
superoxide dismutase, Fe-Mn family (SOD2, K04564) [EC 1.15.1.1]: human SOD2; budding yeast MRP1, SOD2, RSM26; E. coli sodB, sodA
ribosomal protein S6 kinase beta (RPS6KB, K04688) [EC 2.7.11.1]: human RPS6KB1, RPS6KB2
transcription factor p65 (RELA, K04735): human RELA
insulin-like growth factor 1 receptor (IGF1R, CD221, K05087) [EC 2.7.10.1]: human IGF1R
insulin-like growth factor 1 (IGF1, K05459): human IGF1
calcium/calmodulin-dependent protein kinase IV (CAMK4, K05869) [EC 2.7.11.17]: human CAMK4
cyclic AMP-responsive element-binding protein 1 (CREB1, K05870): human CREB1
insulin receptor substrate 2 (IRS2, K07187): human IRS2
5'-AMP-activated protein kinase, catalytic alpha subunit (PRKAA, AMPK, K07198) [EC 2.7.11.31]: human PRKAA1, PRKAA2
5'-AMP-activated protein kinase, regulatory beta subunit (PRKAB, K07199): human PRKAB1, PRKAB2
5'-AMP-activated protein kinase, regulatory gamma subunit (PRKAG, K07200): human PRKAG2, PRKAG3, PRKAG1; budding yeast SNF4
forkhead box protein O1 (FOXO1, K07201): human FOXO1
alpha peroxisome proliferator-activated receptor gamma coactivator 1-alpha (PPARGC1A, PGC1A, K07202): human PPARGC1A
serine/threonine-protein kinase mTOR (MTOR, FRAP, K07203) [EC 2.7.11.1]: human MTOR; budding yeast TOR1, TOR2
regulatory associated protein of mTOR (RAPTOR, K07204): human RPTOR; budding yeast KOG1
eukaryotic translation initiation factor 4E binding protein 1 (EIF4EBP1, K07205): human EIF4EBP1
tuberous sclerosis 1 (TSC1, K07206): human TSC1
tuberous sclerosis 2 (TSC2, K07207): human TSC2
Ras homolog enriched in brain (RHEB, K07208): human RHEB; budding yeast RHB1
adiponectin (ADIPOQ, ACDC, K07296): human ADIPOQ
adiponectin receptor (ADIPOR, PAQR1, K07297): human ADIPOR1, ADIPOR2; budding yeast IZH1, IZH3, IZH2, IZH4
serine/threonine-protein kinase 11 (STK11, LKB1, K07298) [EC 2.7.11.1]: human STK11
calcium/calmodulin-dependent protein kinase kinase 2 (CAMKK2, K07359) [EC 2.7.11.17]: human CAMKK2
GTPase KRas (KRAS, KRAS2, K07827): human KRAS; budding yeast RAS2, RAS1
GTPase NRas (NRAS, K07828): human NRAS
adenylate cyclase 1 (ADCY1, K08041) [EC 4.6.1.1]: human ADCY1
adenylate cyclase 2 (ADCY2, K08042) [EC 4.6.1.1]: human ADCY2
adenylate cyclase 3 (ADCY3, K08043) [EC 4.6.1.1]: human ADCY3
adenylate cyclase 4 (ADCY4, K08044) [EC 4.6.1.1]: human ADCY4
adenylate cyclase 5 (ADCY5, K08045) [EC 4.6.1.1]: human ADCY5
adenylate cyclase 6 (ADCY6, K08046) [EC 4.6.1.1]: human ADCY6
adenylate cyclase 7 (ADCY7, K08047) [EC 4.6.1.1]: human ADCY7
adenylate cyclase 8 (ADCY8, K08048) [EC 4.6.1.1]: human ADCY8
adenylate cyclase 9 (ADCY9, K08049) [EC 4.6.1.1]: human ADCY9
autophagy-related protein 13 (ATG13, K08331): human ATG13; budding yeast ATG13
autophagy-related protein 5 (ATG5, K08339): human ATG5; budding yeast ATG5
peroxisome proliferator-activated receptor gamma (NR1C3, PPARG, K08530): human PPARG
DCC-interacting protein 13 alpha (APPL1, DIP13A, K08733): human APPL1
cyclic AMP-responsive element-binding protein 5 (CREB5, CREBPA, K09047): human CREB5
cyclic AMP-responsive element-binding protein 3 (CREB3, K09048): human CREB3, CREB3L4, CREB3L2, CREB3L3, CREB3L1
cyclic AMP-dependent transcription factor ATF-6 beta (ATF6B, CREBL1, K09049): human ATF6B
forkhead box protein O3 (FOXO3, K09408): human FOXO3
sestrin 1/3 (SESN1_3, K10141): human SESN3, SESN1, SESN2
NAD-dependent protein deacetylase sirtuin 1 (SIRT1, SIR2L1, K11411) [EC 2.3.1.286]: human SIRT1
[histone H3]-lysine9 N-trimethyltransferase EHMT (EHMT, K11420) [EC 2.1.1.355]: human EHMT2, EHMT1
klotho (KL, K14756) [EC 3.2.1.31]: human KL
insulin receptor substrate 1 (IRS1, K16172): human IRS1
proline-rich AKT1 substrate 1 (AKT1S1, PRAS40, K16184): human AKT1S1
insulin receptor substrate 3 (IRS3, K17445)
insulin receptor substrate 4 (IRS4, K17446): human IRS4
RB1-inducible coiled-coil protein 1 (RB1CC1, K17589): human RB1CC1
autophagy-related protein 101 (ATG101, K19730): human ATG101
sestrin 2 (SESN2, K20394): human SESN2
serine/threonine-protein kinase ULK1 (ULK1, K21357) [EC 2.7.11.1]: human ULK1

Compounds:
NAD+ (C00003)
AMP (C00020)
Calcium cation (C00076)
3',5'-Cyclic AMP (C00575)
Resveratrol (C03582)
Phosphatidylinositol-3,4,5-trisphosphate (C05981)
Metformin (C07151)
Sirolimus (C07909)

Related pathways:
NF-kappa B signaling pathway (map04064)
FoxO signaling pathway (map04068)
p53 signaling pathway (map04115)
Autophagy - animal (map04140)
mTOR signaling pathway (map04150)
PI3K-Akt signaling pathway (map04151)
AMPK signaling pathway (map04152)
Insulin signaling pathway (map04910)

References:
Barzilai N et al. The critical role of metabolic pathways in aging. Diabetes 61:1315-22 (2012) doi:10.2337/db11-1300
Fontana L et al. Extending healthy life span--from yeast to humans. Science 328:321-6 (2010) doi:10.1126/science.1172539
Feng Z et al. The Regulation of Aging and Longevity: A New and Complex Role of p53. Genes Cancer 2:443-52 (2011) doi:10.1177/1947601911410223
Kenyon CJ. The genetics of ageing. Nature 464:504-12 (2010) doi:10.1038/nature08980
Cheng CW et al. Prolonged fasting reduces IGF-1/PKA to promote hematopoietic-stem-cell-based regeneration and reverse immunosuppression. Cell Stem Cell 14:810-23 (2014) doi:10.1016/j.stem.2014.04.014
Morris BJ et al. FOXO3: A Major Gene for Human Longevity - A Mini-Review. Gerontology 61:515-25 (2015) doi:10.1159/000375235
Pyo JO et al. Overexpression of Atg5 in mice activates autophagy and extends lifespan. Nat Commun 4:2300 (2013) doi:10.1038/ncomms3300
Madeo F et al. Essential role for autophagy in life span extension. J Clin Invest 125:85-93 (2015) doi:10.1172/JCI73946
Passtoors WM et al. Gene expression analysis of mTOR pathway: association with human longevity. Aging Cell 12:24-31 (2013) doi:10.1111/acel.12015
Markaki M and Tavernarakis N. Metabolic control by target of rapamycin and autophagy during ageing - a mini-review. Gerontology 59:340-8 (2013) doi:10.1159/000348599
Dali-Youcef N et al. Sirtuins: the 'magnificent seven', function, metabolism and longevity. Ann Med 39:335-45 (2007) doi:10.1080/07853890701408194
Ruderman NB et al. AMPK and SIRT1: a long-standing partnership? Am J Physiol Endocrinol Metab 298:E751-60 (2010) doi:10.1152/ajpendo.00745.2009
Iwabu M et al. Adiponectin and AdipoR1 regulate PGC-1alpha and mitochondria by Ca(2+) and AMPK/SIRT1. Nature 464:1313-9 (2010) doi:10.1038/nature08991
Ramis MR et al. Caloric restriction, resveratrol and melatonin: Role of SIRT1 and implications for aging and related-diseases. Mech Ageing Dev 146-148:28-41 (2015) doi:10.1016/j.mad.2015.03.008
Canto C et al. AMPK regulates energy expenditure by modulating NAD+ metabolism and SIRT1 activity. Nature 458:1056-60 (2009) doi:10.1038/nature07813
Esmaili S et al. The multifaceted and controversial immunometabolic actions of adiponectin. Trends Endocrinol Metab 25:444-51 (2014) doi:10.1016/j.tem.2014.06.001
Mouchiroud L et al. Life span extension by resveratrol, rapamycin, and metformin: The promise of dietary restriction mimetics for an healthy aging. Biofactors 36:377-82 (2010) doi:10.1002/biof.127
Tucci P. Caloric restriction: is mammalian life extension linked to p53? Aging (Albany NY) 4:525-34 (2012) doi:10.18632/aging.100481
Budanov AV and Karin M. p53 target genes sestrin1 and sestrin2 connect genotoxic stress and mTOR signaling. Cell 134:451-60 (2008) doi:10.1016/j.cell.2008.06.028
Sopjani M et al. Intracellular signaling of the aging suppressor protein Klotho. Curr Mol Med 15:27-37 (2015) doi:10.2174/1566524015666150114111258
Longo VD et al. Turning anti-ageing genes against cancer. Nat Rev Mol Cell Biol 9:903-10 (2008) doi:10.1038/nrm2526
PubMed ids linked to this entry: 17701476, 18692468, 18946478, 19262508, 20103737, 20336132, 20357764, 20395504, 20848587, 21779512, 22618766, 22983298, 23061800, 23594965, 23939249, 24905167, 24997879, 25601466, 25654554, 25824609, 25832544
